Pathway figure: A model for cAMP/PKA and ERK MAPK signaling during FSK-induced supporting cells proliferation
Paper: cAMP-induced Auditory Supporting Cell Proliferation is Mediated by ERK MAPK Signaling Pathway. Thomas J. Bell, et al. J Assoc Res Otolaryngol. 2010 Jun;11(2):173-185. PMC2862916, F8
